(3Z)-decenoyl-[ACP] (cpd43320) in ModelSEED biochemistry

Formed in:
- (2E)-Decenoyl-[acp] <=> (3Z)-decenoyl-[ACP] (rxn49555)
Consumed in:
- H+ + Malonyl-acyl-carrierprotein- + (3Z)-decenoyl-[ACP] <=> CO2 + ACP + 3-oxo-(5Z)-dodecenoyl-[ACP] (rxn53792)